Candidate Homo sapiens genes, from OCR of the figure and alias matching: ADK, FAS, LIPA, AIDA, DIABLO

Caption: Integrated metabolic and virulence adaptation of S. aureus in response to serum. Systems-level metabolic reprogramming of S. aureus upon exposure to serum, integrating single- and multi-omics data. The depicted key metabolic pathways include glycolysis/gluconeogenesis (upright rectangle shaded in light green), the pentose phosphate pathway (PPP), the tricarboxylic acid (TCA) cycle (circle shaded in light green), nucleotide biosynthesis, ribosome biogenesis, thiamine (vitamin B1) biosynthesis and transport, cell wall biosynthesis, amino acid metabolism and lipid metabolism. Host-responsive processes, such as immune evasion, metal ion acquisition, and oxidative stress responses, are also represented. The name of the enzyme is colored to indicate changes in gene expression following serum exposure identified by single omics (compared to RPMI): orange indicates increased expression, light blue indicates decreased expression. Variables predicted by DIABLO (multi-omics analysis) are in red, indicating their status as signature molecules of S. aureus serum response
Paper: Integrated multi-omics reveals coordinated Staphylococcus aureus metabolic, iron transport, and stress responses to human serum. Warasinee Mujchariyakul, et al. mSystems. 2026 Mar;11(3). PMC13011439, F4
Pathway figure: Integrated metabolic and virulence adaptation of S
